# TorR regulon

Organism: Escherichia coli K-12 MG1655
Source: RegulonDB 14.5
Regulator type: transcription factor
Targets: 19 genes (16 activated, 1 repressed, 2 both)
Sequences: binding site in capitals, flanks in lower case

TorR is located at the old cell pole in a cell cycle-dependent fashion, and interaction with MreB and DnaK proteins is required for the formation of the TorR focus.

Regulated transcription units and genes:
- gadAX (promoter gadAp, sigma70): gadA, glutamate decarboxylase A; gadX, DNA-binding transcriptional dual regulator GadX
    repressor when bound to Pasp, site ataataaagtCTGTTTTTAAtattatcatg at -122.5 from the transcription start; weak evidence (automated inference based on similarity to consensus sequences; gene expression analysis). PMID 12657056
    repressor when bound to Pasp, site cagaactactCGATTCACGTtttggcgcaa at 73.5 from the transcription start; weak evidence (automated inference based on similarity to consensus sequences; gene expression analysis). PMID 12657056
- hdeAB-yhiD (promoter hdeAp2, sigma38): hdeA, periplasmic acid stress chaperone HdeA; hdeB, periplasmic acid stress chaperone HdeB; yhiD, inner membrane protein YhiD
    activator when bound to Pasp, site aaaatatctgATTTTGATATtttccatcaa at -51.5 from the transcription start; weak evidence (automated inference based on similarity to consensus sequences; gene expression analysis). PMID 18083817
    activator when bound to Pasp, site catcaacatgACATATACAGaaaaccaggt at -27.5 from the transcription start; weak evidence (automated inference based on similarity to consensus sequences; gene expression analysis; high-throughput rna-seq evidence). PMID 12657056, 18083817, 35181503
- gadAX (promoter gadAp2, sigma38): gadA, glutamate decarboxylase A; gadX, DNA-binding transcriptional dual regulator GadX
    repressor when bound to Pasp, site ataataaagtCTGTTTTTAAtattatcatg at -122.5 from the transcription start; weak evidence (automated inference based on similarity to consensus sequences; gene expression analysis). PMID 12657056
    repressor when bound to Pasp, site cagaactactCGATTCACGTtttggcgcaa at 73.5 from the transcription start; weak evidence (automated inference based on similarity to consensus sequences; gene expression analysis). PMID 12657056
- rpoS: rpoS, RNA polymerase sigma factor RpoS
    activator when bound to Pasp, site gcaccggaacCAGTTCAACAcgcttgcatt at -137.0 from the first gene; confirmed evidence (manually curated inference based on sequence pattern discovery; binding of purified proteins; site mutation; gene expression analysis; high-throughput rna-seq evidence). PMID 35181503
- adiA: adiA, arginine decarboxylase, degradative
    activator when bound to Pasp; weak evidence (a person inferred or reviewed a computer inference of sequence function based on similarity to a consensus sequence.; gene expression analysis; high-throughput rna-seq evidence). PMID 35181503
- adiC: adiC, arginine:agmatine antiporter
    activator when bound to Pasp; weak evidence (a person inferred or reviewed a computer inference of sequence function based on similarity to a consensus sequence.; gene expression analysis; high-throughput rna-seq evidence). PMID 35181503
- gadB: gadB, glutamate decarboxylase B
    activator when bound to Pasp; weak evidence (inferred by a human based on computational evidence; gene expression analysis; high-throughput rna-seq evidence). PMID 35181503
- gadC: gadC, L-glutamate:4-aminobutyrate antiporter
    activator when bound to Pasp; weak evidence (a person inferred or reviewed a computer inference of sequence function based on similarity to a consensus sequence.; gene expression analysis; high-throughput rna-seq evidence). PMID 35181503
- gadE: gadE, DNA-binding transcriptional activator GadE
    activator when bound to Pasp; weak evidence (a person inferred or reviewed a computer inference of sequence function based on similarity to a consensus sequence.; gene expression analysis; high-throughput rna-seq evidence). PMID 35181503
- mdtE: mdtE, multidrug efflux pump membrane fusion protein MdtE
    activator when bound to Pasp; weak evidence (a person inferred or reviewed a computer inference of sequence function based on similarity to a consensus sequence.; gene expression analysis; high-throughput rna-seq evidence). PMID 35181503
- mdtF: mdtF, multidrug efflux pump RND permease MdtF
    activator when bound to Pasp; weak evidence (a person inferred or reviewed a computer inference of sequence function based on similarity to a consensus sequence.; gene expression analysis; high-throughput rna-seq evidence). PMID 35181503
- gadX: gadX, DNA-binding transcriptional dual regulator GadX
    activator when bound to Pasp; weak evidence (a person inferred or reviewed a computer inference of sequence function based on similarity to a consensus sequence.; gene expression analysis; high-throughput rna-seq evidence). PMID 35181503
- slp: slp, starvation lipoprotein
    activator when bound to Pasp; weak evidence (a person inferred or reviewed a computer inference of sequence function based on similarity to a consensus sequence.; gene expression analysis; high-throughput rna-seq evidence). PMID 35181503
- gadA: gadA, glutamate decarboxylase A
    activator when bound to Pasp; weak evidence (a person inferred or reviewed a computer inference of sequence function based on similarity to a consensus sequence.; gene expression analysis; high-throughput rna-seq evidence). PMID 35181503
- hdeAB-yhiD (promoter hdeAp, sigma70): hdeA, periplasmic acid stress chaperone HdeA; hdeB, periplasmic acid stress chaperone HdeB; yhiD, inner membrane protein YhiD
    activator when bound to Pasp, site catcaacatgACATATACAGaaaaccaggt at -27.5 from the transcription start; weak evidence (automated inference based on similarity to consensus sequences; gene expression analysis). PMID 12657056, 18083817
    activator when bound to Pasp, site aaaatatctgATTTTGATATtttccatcaa at -51.5 from the transcription start; weak evidence (automated inference based on similarity to consensus sequences; gene expression analysis). PMID 18083817
- torR (promoter torRp, sigma70): torR, DNA-binding transcriptional dual regulator TorR
    repressor, site atatgaacagATATGAACAGaatgagtaaa at 7.5 from the transcription start; confirmed evidence (binding of cellular extracts; binding of purified proteins; site mutation; high-throughput genomic selex-chip evidence; a person inferred or reviewed a computer inference of sequence function based on similarity to a consensus sequence.; gene expression analysis; high-throughput dna affinity purification (dap) sequencing). PMID 10648521, 29529243, 8596446, 34824476, 38193660
    repressor, site ttacggcagaATATGAACAGatatgaacag at -3.5 from the transcription start; confirmed evidence (binding of cellular extracts; binding of purified proteins; high-throughput genomic selex-chip evidence; a person inferred or reviewed a computer inference of sequence function based on similarity to a consensus sequence.; gene expression analysis; high-throughput dna affinity purification (dap) sequencing). PMID 10648521, 29529243, 8596446, 34824476, 38193660
- tnaC (promoter tnaCp, sigma70): tnaC, tnaAB operon leader peptide
    activator when bound to Pasp, site gattgtgattCGATTCACATttaaacaatt at -55.5 from the transcription start; strong evidence (binding of purified proteins; gene expression analysis). PMID 12657056
    activator when bound to Pasp, site cgtaatttatAATCTTTAAAaaaagcattt at -102.5 from the transcription start; strong evidence (binding of purified proteins; gene expression analysis). PMID 12657056
- torCAD (promoter torCp, sigma70): torC, cytochrome c menaquinol dehydrogenase TorC; torA, trimethylamine N-oxide reductase 1; torD, trimethylamine-N-oxide reductase-specific chaperone
    activator when bound to Pasp, site tttactcattCTGTTCATATctgttcatat at -78.5 from the transcription start; confirmed evidence (binding of cellular extracts; binding of purified proteins; site mutation; high-throughput genomic selex-chip evidence; a person inferred or reviewed a computer inference of sequence function based on similarity to a consensus sequence.; gene expression analysis; high-throughput dna affinity purification (dap) sequencing). PMID 10648521, 34824476, 29529243, 38193660, 8596446
    activator when bound to Pasp, site ctgttcatatCTGTTCATATtctgccgtaa at -68.5 from the transcription start; confirmed evidence (binding of cellular extracts; binding of purified proteins; high-throughput genomic selex-chip evidence; a person inferred or reviewed a computer inference of sequence function based on similarity to a consensus sequence.; gene expression analysis; high-throughput dna affinity purification (dap) sequencing). PMID 10648521, 29529243, 8596446, 34824476, 38193660
    activator when bound to Pasp, site ttctgccgtaAGCCGTTCATcctgaccagt at -49.5 from the transcription start; strong evidence (binding of purified proteins; a person inferred or reviewed a computer inference of sequence function based on similarity to a consensus sequence.; binding of cellular extracts; high-throughput dna affinity purification (dap) sequencing; high-throughput genomic selex-chip evidence). PMID 34824476, 29529243, 38193660, 8596446
    activator when bound to Pasp, site accagtgccgCTGTTCATATttgctcatta at -25.5 from the transcription start; strong evidence (binding of purified proteins; a person inferred or reviewed a computer inference of sequence function based on similarity to a consensus sequence.; binding of cellular extracts; high-throughput dna affinity purification (dap) sequencing; high-throughput genomic selex-chip evidence). PMID 34824476, 29529243, 38193660, 8596446

Encoded by: torR
Also called: TorR response regulator; TorR
Active forms: DNA-binding transcriptional dual regulator TorR
Effectors bound in the interactions listed: Pasp
